Pathway: L-arginine biosynthesis
Organism: Polynucleobacter asymbioticus (strain DSM 18221 / CIP 109841 / QLW-P1DMWA-1) (Polynucleobacter necessarius subsp. asymbioticus)

Class: Amino-acid biosynthesis

Sub-pathway: N(2)-acetyl-L-ornithine from L-glutamate
Step 2 of 4: Acetylglutamate kinase, gene argB (Pnuc_2013), UniProt A4T0G0, EC 2.7.2.8
  N-acetyl-L-glutamate + ATP = N-acetyl-L-glutamyl 5-phosphate + ADP [RHEA:14629]
  Location: Cytoplasm
  Function: Catalyzes the ATP-dependent phosphorylation of N-acetyl-L-glutamate.
  Evidence for the pathway: by sequence model
Step 3 of 4: N-acetyl-gamma-glutamyl-phosphate reductase, gene argC (Pnuc_1884), UniProt A4T032, EC 1.2.1.38
  N-acetyl-L-glutamate 5-semialdehyde + phosphate + NADP(+) = N-acetyl-L-glutamyl 5-phosphate + NADPH + H(+) [RHEA:21588]
  Location: Cytoplasm
  Function: Catalyzes the NADPH-dependent reduction of N-acetyl-5-glutamyl phosphate to yield N-acetyl-L-glutamate 5-semialdehyde.
  Evidence for the pathway: by sequence model

Sub-pathway: carbamoyl phosphate from bicarbonate
Step 1 of 1: Carbamoyl phosphate synthase small chain, gene carA (Pnuc_1019), UniProt A4SXM1, EC 6.3.5.5
  hydrogencarbonate + L-glutamine + 2 ATP + H2O = carbamoyl phosphate + L-glutamate + 2 ADP + phosphate + 2 H(+) [RHEA:18633]
  L-glutamine + H2O = L-glutamate + NH4(+) [RHEA:15889]
  Evidence for the pathway: by sequence model

Sub-pathway: L-arginine from L-ornithine and carbamoyl phosphate
Step 2 of 3: Argininosuccinate synthase, gene argG (Pnuc_1753), UniProt A4SZQ2, EC 6.3.4.5
  L-citrulline + L-aspartate + ATP = 2-(N(omega)-L-arginino)succinate + AMP + diphosphate + H(+) [RHEA:10932]
  Location: Cytoplasm
  Evidence for the pathway: by sequence model
Step 3 of 3: Argininosuccinate lyase, gene argH (Pnuc_0655), UniProt A4SWK9, EC 4.3.2.1
  2-(N(omega)-L-arginino)succinate = fumarate + L-arginine [RHEA:24020]
  Location: Cytoplasm
  Evidence for the pathway: by sequence model
